Gtf2a1l (MGI:MGI:1919078)
Organism: Mus musculus
Type: Gene Ontology causal activity model

Annotated activities:
- Gtf2a1l has protein binding; input Tbpl1 [PMID 15927180]
- Gtf2a1l has protein binding; input Gtf2a1 [PMID 15927180]
Other statements:
- Gtf2a1l (located in cytoplasm) [PMID 15927180]
- Gtf2a1l (located in nucleus (part of spermatocyte; part of seminiferous tubule)) [PMID 15927180]
- Gtf2a1l (part of transcription factor TFIIA complex) [PMID 15927180]